EC 2.7.1.222: 4-hydroxytryptamine kinase (BRENDA)
MetaCyc pathways: psilocybin biosynthesis
KEGG pathways: Biosynthesis of secondary metabolites; Indole alkaloid biosynthesis

Protein:
- psiK (P0DPA8); Psilocybe cubensis [Fricke 2017, Fricke 2020]

Natural substrates and products:
- ATP + 4-hydroxytryptamine -> ADP + norbaeocystin; Psilocybe cubensis [Fricke 2017, Fricke 2020]
- ATP + psilocin -> ADP + psilocybin; Psilocybe cubensis [Fricke 2017, Fricke 2020]

Inhibitors (-):
- Ca2+ (the enzyme remains nearly inactive (less than 5%) with Ca2+); Psilocybe cubensis [Fricke 2020]
- Co2+ (the enzyme shows clearly reduced activity (11.5%) with Co2+); Psilocybe cubensis [Fricke 2020]
- Cu2+ (the enzyme remains nearly inactive (less than 5%) with Cu2+); Psilocybe cubensis [Fricke 2020]
- Mn2+ (the enzyme remains nearly inactive (less than 5%) with Mn2+); Psilocybe cubensis [Fricke 2020]
- Ni2+ (the enzyme remains nearly inactive (less than 5%) with Ni2+); Psilocybe cubensis [Fricke 2020]
- Zn2+ (the enzyme remains nearly inactive (less than 5%) with Zn2+); Psilocybe cubensis [Fricke 2020]

kcat:
- 16.1 s-1 for psilocin (at pH 7.0 and 40°C); Psilocybe cubensis [Fricke 2020]
- 4.5 s-1 for 4-hydroxytryptamine (at pH 7.0 and 40°C); Psilocybe cubensis [Fricke 2020]

Variants:
- D224A (catalytically inactive); Psilocybe cubensis [Fricke 2020]

Subunits:
- x * 40400, calculated from amino acid sequence; Psilocybe cubensis [Fricke 2017]
- monomer (1 * 40400, calculated from amino acid sequence); Psilocybe cubensis [Fricke 2020]

pH optimum:
- 7; Psilocybe cubensis [Fricke 2020]

Temperature optimum:
- 40 °C; Psilocybe cubensis [Fricke 2020]

Cloning:
- expressed in Escherichia coli KRX cells; Psilocybe cubensis [Fricke 2017, Fricke 2020]

Purification:
- Ni-Sepharose column chromatography; Psilocybe cubensis [Fricke 2020]

Names used:
- PsiK; Psilocybe cubensis [Fricke 2017, Fricke 2020]

References:
[Fricke 2017] Fricke, J.; Blei, F.; Hoffmeister, D. Enzymatic synthesis of psilocybin (2017), Angew. Chem. Int. Ed. Engl., 56, 12352-12355 .
[Fricke 2020] Fricke, J.; Kargbo, R.; Regestein, L.; Lenz, C.; Peschel, G.; Rosenbaum, M.; Sherwood, A.; Hoffmeister, D. Scalable hybrid synthetic/biocatalytic route to psilocybin (2020), Chemistry, 26, 8281-8285 .